MED6
Organism: Homo sapiens
Identifier: O75586
Protein name: Mediator of RNA polymerase II transcription subunit 6

Regulation collected from pathway and interaction resources:
1. CDK8 (Cyclin-dependent kinase 8) acts on MED6 [HINT, NetPath, PhosphoPoint; PMID 26496610, 29568061, 32707033, 33961781, 17000779]
2. Binding partners, no direction known: CDK19 [HINT, SPIKE; PMID 32707033, 33961781, 17145710]; MED1 [HINT, NetPath; PMID 33961781, 35271311, 17000779]; MED10 [HINT, SPIKE; PMID 12584197, 14576168, 15175163, 24882805, 33961781, 35271311, 17145710]; MED12 [HINT, NetPath; PMID 26496610, 33961781, 35271311, 17000779]; MED14 [HINT, SPIKE; PMID 33958484, 35271311, 36201575, 17145710]; MED17 [HINT, IntAct; PMID 24882805, 33707221, 33902107, 33958484, 33961781, 35271311, 36201575]; MED18 [HINT, IntAct; PMID 24882805, 33961781]; MED19 [HINT, SPIKE; PMID 14576168, 15175163, 21729782, 33961781, 35271311, 17145710]; MED23 [HINT, NetPath; PMID 33961781, 35271311, 17000779]; MED26 [HINT, SPIKE; PMID 15175163, 21729782, 17145710]; MED28 [HINT, IntAct; PMID 24882805, 33961781, 35271311]; MED29 [HINT, IntAct, SPIKE; PMID 14576168, 15175163, 24882805, 33961781, 35271311, 17145710]; MED8 [HINT, HPRD; PMID 33707221, 33902107, 33958484, 35271311, 36201575, 12584197]; MED9 [HINT, HPRD, SPIKE; PMID 14638676, 15175163, 35271311, 17145710]; SMAD1 [HPRD, SPIKE; PMID 12167862]; SMAD2 [HPRD, SPIKE; PMID 12167862]

Intercellular roles and location: intracellular
NetPath pathways: Hedgehog